C2b-C2b:*-*:C2b+C2b-C2b+C2b; C2b-C2b:*-*:C2b+C2c-C2b+C2c; O1a-O7a:*-C7a:C1b-C1b
KEGG reaction class RC02187 (atom-type changes at the reaction centre, the different atoms and the matched atoms)

Substrate-product pairs
11-cis-Retinol / Retinyl ester

Reactions
Retinyl ester + H2O <=> 11-cis-Retinol + Fatty acid (R08388)

Pathways
Retinol metabolism (rn00830)

Orthologs
retinoid isomerohydrolase / lutein isomerase [EC:3.1.1.64 5.3.3.22] (K11158)
